Negative regulation of epidermal growth factor receptor signaling pathway 1 (Mouse)
Organism: Mus musculus
Type: Gene Ontology causal activity model
Gene products: Cbl, Egf, Egfr, Eps15

Steps, upstream to downstream:
1. ubiquitin activating enzyme activity
   part of: protein ubiquitination (part of ubiquitin-dependent endocytosis; part of ubiquitin-dependent protein catabolic process (occurs in lysosome; input Egfr))
   directly positively regulates (+) step 2 (ubiquitin conjugating enzyme activity)

2. ubiquitin conjugating enzyme activity
   part of: protein ubiquitination (part of ubiquitin-dependent endocytosis; part of ubiquitin-dependent protein catabolic process (occurs in lysosome; input Egfr))
   directly positively regulates (+) step 6 (Cbl ubiquitin protein ligase activity)

3. receptor ligand activity, enabled by Egf [PMID 14627991]
   directly positively regulates (+) step 4 (Egfr epidermal growth factor receptor activity) [PMID 14627991]

4. epidermal growth factor receptor activity, enabled by Egfr [PMID 23457600]
   input: Egfr [PMID 23457600]
   directly positively regulates (+) step 5 (Egfr protein tyrosine kinase activity) [PMID 15383614]

5. protein tyrosine kinase activity, enabled by Egfr [PMID 23457600]
   input: Cbl [PMID 23457600]
   occurs in: plasma membrane [PMID 15383614]
   part of: negative regulation of epidermal growth factor receptor signaling pathway [PMID 23457600]
   directly positively regulates (+) step 6 (Cbl ubiquitin protein ligase activity) [PMID 23457600]

6. ubiquitin protein ligase activity, enabled by Cbl [PMID 15383614, PMID 23457600]
   input: Egfr [PMID 23457600]
   occurs in: plasma membrane [PMID 15383614]
   part of: negative regulation of epidermal growth factor receptor signaling pathway [PMID 23457600]; protein ubiquitination (part of ubiquitin-dependent endocytosis; part of ubiquitin-dependent protein catabolic process (occurs in lysosome; input Egfr)) [PMID 23457600]
   directly positively regulates (+) step 7 (Eps15 ubiquitin binding) [PMID 15383614]

7. ubiquitin binding, enabled by Eps15 [PMID 15383614]
   part of: ubiquitin-dependent endocytosis [PMID 15383614]
   directly positively regulates (+) step 8 (Egfr protein tyrosine kinase activity) [PMID 15383614]

8. protein tyrosine kinase activity, enabled by Egfr [PMID 15383614]
   input: Eps15 [PMID 15383614]
   occurs in: plasma membrane [PMID 15383614]